An enzyme

Reaction
* UDP-glucose + trans-zeatin = UDP + O-beta-D-glucosyl-trans-zeatin

Reactions in KEGG
* UDP-glucose + Zeatin <=> UDP + O-beta-D-Glucosylzeatin (R02118)

Substrates
* UDP-glucose; trans-zeatin

Products
* UDP; O-beta-D-glucosyl-trans-zeatin

Pathways
* Zeatin biosynthesis (map00908)
* Biosynthesis of secondary metabolites (map01110)

This enzyme is trans-zeatin O-beta-D-glucosyltransferase.
EC 2.4.1.203
Class: Transferases > Glycosyltransferases > Hexosyltransferases
Systematic name: UDP-glucose:trans-zeatin O-beta-D-glucosyltransferase
Also called: zeatin O-beta-D-glucosyltransferase; uridine diphosphoglucose-zeatin O-glucosyltransferase; zeatin O-glucosyltransferase

Comment
* Unlike EC 2.4.1.215, cis-zeatin O-beta-D-glucosyltransferase, UDP-D-xylose can also act as donor (cf. EC 2.4.2.40, zeatin O-beta-D-xylosyltransferase).

Orthologs
* zeatin O-glucosyltransferase (ZOG1, K13492)

History
* EC 2.4.1.203 created 1992, modified 2001

References
* Dixon SC et al. Zeatin Glycosylation Enzymes in Phaseolus: Isolation of O-Glucosyltransferase from P. lunatus and Comparison to O-Xylosyltransferase from P. vulgaris. Plant Physiol 90:1316-1321 (1989) PMID:16666929
